CALM1-KCNQ2-KCNQ3 complex
Mammalia, CORUM

Functions: regulation of potassium ion transport
Purification: coimmunoprecipitation
Reference: PMID 24333508

Subunits (3):
-  Cal: Potassium voltage-gated channel subfamily KQT member 2
- Calm1: Calmodulin
- Kcnq3: Potassium voltage-gated channel subfamily KQT member 3
